MNXR168555: reaction in the MetaNetX namespace

Reaction: a 1,2-diacyl-sn-glycero-3-phosphocholine (MNXM1364390) + H2O (WATER) = a fatty acid (MNXM1371144) + a monoacyl-sn-glycero-3-phosphocholine (MNXM151802)
Not balanced or not checked.

The same reaction in each source database:
- Rhea 44664: a 1,2-diacyl-sn-glycero-3-phosphocholine + H2O = a monoacyl-sn-glycero-3-phosphocholine + a fatty acid + H(+)
